MDM2 (Homo sapiens): relations recorded in NCI Pathway Interaction Database
These relations were computed from reaction records, so a cited paper may support only one of the underlying steps.

MDM2 has its phosphorylation controlled by PPM1D [PMID 10611322, 11331603, 17936559].